rhoua (ZFIN:ZDB-GENE-040618-3)
GO-CAM causal activity model. Organism: Danio rerio.

Annotated activities:
- rhoua acts causally upstream of or within atrioventricular canal development [PMID 24607366]
- rhoua acts causally upstream of or within regulation of cell adhesion [PMID 24607366]